Reaction: myrcene,NADPH---hemoprotein reductase:O2 oxidoreductase (hydroxylating)
KEGG reaction R11055

## Equation
Myrcene + [Reduced NADPH---hemoprotein reductase] + Oxygen <=> (R)-Ipsdienol + [Oxidized NADPH---hemoprotein reductase] + H2O

## Compounds
* H2O (C00001, H2O)
* Oxygen (C00007, O2)
* [Reduced NADPH---hemoprotein reductase] (C03024)
* [Oxidized NADPH---hemoprotein reductase] (C03161)
* Myrcene (C06074, C10H16)
* (R)-Ipsdienol (C20943, C10H16O)

## Substrate-product pairs
* Myrcene / (R)-Ipsdienol (RC01712)

## Pathways
* Monoterpenoid biosynthesis (map00902)
* Biosynthesis of secondary metabolites (map01110)

## Enzymes
* ipsdienol synthase (EC 1.14.14.31)

## Orthologs
* ipsdienol synthase (CYP9T2_3, K21069)

## Cross-references
* RHEA: 24223
